Pathway figure: The diauxic shift and its subprocesses
Paper: A comprehensive gene regulatory network for the diauxic shift in Saccharomyces cerevisiae. Ludwig Geistlinger, et al. Nucleic Acids Res. 2013 Oct;41(18):8452-8463. PMC3794591, F4
Candidate Homo sapiens genes, from OCR of the figure and alias matching: NFE2L3, NFE2L2, SLC25A15, NFE2L1

Caption: The diauxic shift and its subprocesses. On depletion of glucose, yeast switches from fermentation to respiratory growth on non-fermentable carbon sources such as glycerol, lactate, ethanol and fatty acids. Resulting pyruvate and acetyl-CoA is used to restore glucose and produce energy via gluconeogenesis and the TCA cycle, respectively. As described in the main text, we created pathway maps for each involved subprocess using CellDesigner (). The maps are organized as exemplarily depicted in , and each regulation is clickable and connected to the corresponding annotations designed in our annotation system (), enabling a seamless tracing of the evidence from the schematic representation of a regulation in one of the maps down to the exact place in the curated literature.
